# FCAR
Type: protein
Organism: Homo sapiens
Identifier: P24071
Protein name: Immunoglobulin alpha Fc receptor

Curated causal relations that act on it:
PPP2CA (Serine/threonine-protein phosphatase 2A catalytic subunit alpha isoform) up-regulates the activity of FCAR by dephosphorylation at Ser284 (LTFARTPsVCK).
  Evidence (PMID 30766540; in vitro): Furthermore, FcalphaRI activation is induced by protein phosphatase 2A (PP2A) after it dephosphorylates a single serine residue (S263) in the FcalphaRI intracellular tail

Immune complexes (stimulus) up-regulates the activity of FCAR by relocalization (indirect).
  Evidence (PMID 12768205): Both monomeric and dimeric IgA can bind to FcalphaRI, and monomeric or dimeric IgA immune complexes can activate phagocytosis and other immune responses through the clustering of FcalphaRI

GSK3A (Glycogen synthase kinase-3 alpha) down-regulates the activity of FCAR by phosphorylation at Ser284 (LTFARTPsVCK).
  Evidence (PMID 30766540; Mus musculus, BA/F3 cell): GSK-3 is constitutively active in the absence of cytokine stimulation and can phosphorylate S263, keeping FcalphaRI in the inactive state.

GSK3B (Glycogen synthase kinase-3 beta) down-regulates the activity of FCAR by phosphorylation at Ser284 (LTFARTPsVCK).
  Evidence (PMID 30766540; Mus musculus, BA/F3 cell): GSK-3 is constitutively active in the absence of cytokine stimulation and can phosphorylate S263, keeping FcalphaRI in the inactive state.